amphotericin B, deoxycholate drug combination
Rattus norvegicus, Comparative Toxicogenomics Database, MeSH C059765

Amphotericin B, deoxycholate drug combination results in decreased expression of protein:
- Atp5f1a, mt-Co1, Ndufb8, Sdhb, Uqcrc2 (PMID 33740284)

Effects on cell and tissue processes:
- amphotericin B, deoxycholate drug combination results in increased lactate biosynthetic process, in Kidney Tubules, Proximal (PMID 33740284)
- amphotericin B, deoxycholate drug combination results in decreased mitochondrial respiratory chain complex assembly, in Kidney Tubules, Proximal (PMID 33740284)
- amphotericin B, deoxycholate drug combination results in decreased mitochondrial respiratory chain complex I assembly, in Kidney Tubules, Proximal (PMID 33740284)
- amphotericin B, deoxycholate drug combination results in decreased mitochondrial respiratory chain complex II assembly, in Kidney Tubules, Proximal (PMID 33740284)
- amphotericin B, deoxycholate drug combination results in decreased mitochondrial respiratory chain complex III assembly, in Kidney Tubules, Proximal (PMID 33740284)
- amphotericin B, deoxycholate drug combination results in increased negative regulation of cell growth, in Kidney Tubules, Proximal (PMID 33740284)
- coenzyme Q10 inhibits the reaction [amphotericin B, deoxycholate drug combination results in increased negative regulation of cell growth], in Kidney Tubules, Proximal (PMID 33740284)
- amphotericin B, deoxycholate drug combination results in decreased palmitic acid biosynthetic process, in Kidney Tubules, Proximal (PMID 33740284)
- amphotericin B, deoxycholate drug combination results in increased positive regulation of mitochondrial membrane permeability, in Kidney Tubules, Proximal (PMID 33740284)
